MNXR206386: reaction in the MetaNetX namespace

Reaction: hexadecanoate (MNXM108) + LPA(0:0/16:0) (MNXM1370216) = H(+) (MNXM1) + 1,2-dihexadecanoyl-sn-glycero-3-phosphate (MNXM731668) + H2O (WATER)
Mass and charge balanced.
Compounds:
- hexadecanoate (MNXM108; chebi:7896), C16H31O2, charge -1, SMILES CCCCCCCCCCCCCCCC(=O)[O-]
- LPA(0:0/16:0) (MNXM1370216; chebi:172651), C19H39O7P, charge 0, SMILES CCCCCCCCCCCCCCCC(=O)O[C@H](CO)COP(=O)(O)O
- H(+) (MNXM1; mnx:PROTON), H, charge 1, SMILES [H+]
- 1,2-dihexadecanoyl-sn-glycero-3-phosphate (MNXM731668; chebi:72859), C35H67O8P, charge -2, SMILES CCCCCCCCCCCCCCCC(=O)OC[C@H](COP(=O)([O-])[O-])OC(=O)CCCCCCCCCCCCCCC
- H2O (WATER; mnx:WATER), H2O, charge 0, SMILES [H]O[H]

The same reaction in each source database:
- VMH PLIPA1A160: Water + 1,2-dihexadecanoyl-sn-glycerol 3-phosphate => Hexadecanoate (n-C16:0) + 2-hexadecanoyl-sn-glycerol 3-phosphate
